Reaction: H(+) + 3-methyl-4-(methylsulfanyl)phenol + ethoxy(isopropylamino)phosphinate = fenamiphos + H2O
Mass and charge balanced.
Compounds:
- H(+) (MNXM1; mnx:PROTON), H, charge 1, SMILES [H+]
- 3-methyl-4-(methylsulfanyl)phenol (MNXM37236; chebi:38681), C8H10OS, charge 0, SMILES CSC1=CC=C(O)C=C1C
- ethoxy(isopropylamino)phosphinate (MNXM819485; chebi:156215), C5H13NO3P, charge -1, SMILES CCOP(=O)([O-])NC(C)C
- fenamiphos (MNXM724658; chebi:38680), C13H22NO3PS, charge 0, SMILES CCOP(=O)(NC(C)C)OC1=CC=C(SC)C(C)=C1
- H2O (WATER; mnx:WATER), H2O, charge 0, SMILES [H]O[H]

The same reaction in each source database:
- MetaCyc: fenamiphos + H2O => 3-methyl-4-(methylsulfanyl)phenol + ethoxy(isopropylamino)phosphinate + H+

Names: aryldialkylphosphatase
EC numbers: 3.1.8.1 (aryldialkylphosphatase)
Source identifiers: MetaCyc RXN-20733
MetaNetX MNXR165054
